Organism: Homo sapiens

Receptors in cell-cell communication lists:
IGF1 (Insulin-like growth factor 1): listed by OmniPath ligrecextra; inhibition; PMID 11063745
IGF2 (Insulin-like growth factor 2): listed by OmniPath ligrecextra; inhibition; PMID 1714916, 8781553, 2465304
IGFL3 (Insulin growth factor-like family member 3): listed by OmniPath ligrecextra; inhibition

Ligand: IGFBP2
Protein name: Insulin-like growth factor-binding protein 2